MNXR205093: reaction in the MetaNetX namespace

Reaction: nonadecanoyl-CoA + 2 H(+) + sn-glycerol 3-phosphate = LysoPA(19:0/0:0) + CoA
Mass and charge balanced.

The same reaction in each source database:
- VMH HMR_0506: Glycerol 3-phosphate + Nonadecanoyl Coenzyme A => Coenzyme A + 1-Nonadecanoyl-Glycero-3-Phosphate
